EC 1.1.1.195: cinnamyl-alcohol dehydrogenase (BRENDA) (part 7 of 7)

Protein in Sedum alfredii: studied in [Wenmin 2018]
Natural substrates and products in Sedum alfredii: cinnamyl aldehyde + NADPH + H+ -> cinnamyl alcohol + NADP+ [Wenmin 2018]
Cofactors in Sedum alfredii: NADPH [Wenmin 2018]
Function in Sedum alfredii: physiological function (the enzyme performs cadmium absorption and fixation to lignified cell wall during stress conditions. Enzyme-overexpressing plants exhibit higher cadmium tolerance compared to the wild type with higher chlorophyll and proline contents and antioxidant enzyme activity, as well as a lower methane dicarboxylic aldehyde content, electric conductivity and reactive oxygen species when exposed to cadmium stress due to a lower amount of Cd distributed in the cytoplasm) [Wenmin 2018]
Expression in Sedum alfredii: up-regulated (the enzyme expression is upregulated in roots, stems and leaves during cadmium treatment (0.03 mM)) [Wenmin 2018]
Localisation in Sedum alfredii: cytoplasm [Wenmin 2018]
Source tissue in Sedum alfredii: leaf [Wenmin 2018]; root [Wenmin 2018]; stem [Wenmin 2018]
Subunits in Sedum alfredii: x * 38650, calculated from amino acid sequence [Wenmin 2018]
Cloning in Sedum alfredii: expressed in Arabidopsis thaliana [Wenmin 2018]
Names used in Sedum alfredii: CAD [Wenmin 2018]; cinnamyl alcohol dehydrogenase [Wenmin 2018]

Protein in Saccharum officinarum: studied in [Ruelland 2003]
Natural substrates and products in Saccharum officinarum: cinnamaldehyde + NADPH -> cinnamyl alcohol + NADP+ (involved in lignin biosynthesis) [Ruelland 2003]
Substrates and products in Saccharum officinarum: cinnamaldehyde + NADPH -> cinnamyl alcohol + NADP+ [Ruelland 2003]
Localisation in Saccharum officinarum: cytosol [Ruelland 2003]
Source tissue in Saccharum officinarum: endodermis [Ruelland 2003]; root [Ruelland 2003]; stem [Ruelland 2003]; xylem [Ruelland 2003]
Names used in Saccharum officinarum: CAD [Ruelland 2003]; cinnamyl alcohol dehydrogenase [Ruelland 2003]

Protein in Picea glauca: B7U3W7 [Bedon 2009]
Substrates and products in Picea glauca: beta-glucuronidase expression driven by the CAD promoter is wound-inducible [Bedon 2009]
Activators (+) in Picea glauca: jasmonate (accumulation of CAD mRNA in response to jasmonate application and mechanical wounding) [Bedon 2009]
Source tissue in Picea glauca: root [Bedon 2009]; stem [Bedon 2009]; xylem (the native CAD gene is preferentially expressed in differentiating xylem both in stems and roots) [Bedon 2009]
Cloning in Picea glauca: Picea glauca seedlings line Pg653 stably transformed with a DNA fragment of 1163 base pairs (CAD) fused to the beta-glucuronidase gene [Bedon 2009]
Application in Picea glauca: biotechnology (the spruce CAD promoter represents a valuable tool for research and biotechnology applications related to xylem and wood) [Bedon 2009]
Names used in Picea glauca: CAD [Bedon 2009]; cinnamyl alcohol dehydrogenase [Bedon 2009]

Protein in Erianthus sp. IK 76-81: studied in [Kasirajan 2019]
Natural substrates and products in Erianthus sp. IK 76-81: 4-coumaric aldehyde + NADPH + H+ -> 4-coumaric alcohol + NADP+ [Kasirajan 2019]; cinnamyl aldehyde + NADPH + H+ -> cinnamyl alcohol + NADP+ [Kasirajan 2019]; coniferyl aldehyde + NADPH + H+ -> coniferyl alcohol + NADP+ [Kasirajan 2019]
Cofactors in Erianthus sp. IK 76-81: NADPH [Kasirajan 2019]
Metals and ions in Erianthus sp. IK 76-81: Zn2+ (contains zinc) [Kasirajan 2019]
Source tissue in Erianthus sp. IK 76-81: stem [Kasirajan 2019]
Names used in Erianthus sp. IK 76-81: CAD [Kasirajan 2019]; cinnamyl alcohol dehydrogenase [Kasirajan 2019]

Protein in Metasequoia glyptostroboides: studied in [Kutsuki 1982, Kutsuki 1981, Mansell 1974]
Natural substrates and products in Metasequoia glyptostroboides: one of the regulating enzymes which controls the formation of guaiacyl and syringyl lignins [Kutsuki 1982]
Substrates and products in Metasequoia glyptostroboides: coniferyl alcohol + NADP+ <=> coniferyl aldehyde + NADPH + H+ [Kutsuki 1982]; sinapyl alcohol + NADP+ <=> sinapaldehyde + NADPH [Kutsuki 1982]; coniferyl alcohol + NADP+ -> coniferyl aldehyde + NADPH + H+ [Mansell 1974]
Cofactors in Metasequoia glyptostroboides: NADPH [Kutsuki 1982]
Specific activity in Metasequoia glyptostroboides: overview [Mansell 1974]
Source tissue in Metasequoia glyptostroboides: xylem [Kutsuki 1981]

Protein in Synechocystis sp.: strain PCC 6803 [Vidal 2009]
Substrates and products in Synechocystis sp.: cinnamyl alcohol + NADP+ <=> cinnamaldehyde + NADPH + H+ (100% activity with 1 mM cinnamyl alcohol, 116% activity with 10 mM cinnamyl alcohol, reaction catalyzed by unspecific alcohol dehydrogenase (EC 1.1.1.1); product: 61% activity with 0.1 mM cinnamaldehyde, 7% activity with 1 mM cinnamaldehyde) [Vidal 2009]
KM in Synechocystis sp.: 0.017 mM for cinnamaldehyde (in 30 mM Tris-HCl (pH 8.0)) [Vidal 2009]; 0.27 mM for cinnamyl alcohol (in 30 mM Tris-HCl (pH 8.0)) [Vidal 2009]
kcat in Synechocystis sp.: 60.78 s-1 for cinnamyl alcohol (in 30 mM Tris-HCl (pH 8.0)) [Vidal 2009]; 107.9 s-1 for cinnamaldehyde (in 30 mM Tris-HCl (pH 8.0)) [Vidal 2009]
Localisation in Synechocystis sp.: cytosol [Vidal 2009]
Names used in Synechocystis sp.: AdhA [Vidal 2009]

Protein in Triticum monococcum: studied in [Bhuiyan 2009]
Substrates and products in Triticum monococcum: CAD is one of the enzymes involved in monolignol biosynthesis, which is critically important for host defence against both appropriate and inappropriate pathogen invasion in wheat [Bhuiyan 2009]
Activators (+) in Triticum monococcum: CAD transcripts are accumulated in response to infection with Blumeria graminis f. sp. tritici. Accumulates at 6 hpi, followed by a slight decrease at 12 hpi and then a sharp increase at 24 hpi [Bhuiyan 2009]
Inhibitors (-) in Triticum monococcum: RNAi (RNAi-mediated transient gene silencing in the epidermis leads to a higher penetration efficiency of Blumeria graminis f. sp. tritici (64%) than in the controls. Gene silencing also compromises penetration resistance to varying degrees with different genes against an inappropriate pathogen, Blumeria graminis f. sp. hordei. Co-silencing of CAD and other genes involved in monolignol biosynthesis leads to greater penetration of Blumeria graminis f. sp. tritici or Blumeria graminis f. sp. hordei than when the genes are silenced separately. Gene silencing hamperes host autofluorescence response at fungal contact sites) [Bhuiyan 2009]
Source tissue in Triticum monococcum: epidermis (CAD is accumulated in the epidermis, CAD gene expression after pathogen attack is predominantly in the epidermis) [Bhuiyan 2009]
Cloning in Triticum monococcum: from an expression sequence tag (EST) library, amplified fragments ligated into TOPO cloning vector. EST fragments in an entry vector cloned into the RNAi destination vector pIPKTA30N [Bhuiyan 2009]
Names used in Triticum monococcum: CAD [Bhuiyan 2009]; cinnamyl alcohol dehydrogenase [Bhuiyan 2009]

Protein in Eucalyptus camaldulensis: studied in [Valerio 2003]
Substrates and products in Eucalyptus camaldulensis: coniferyl aldehyde + NADPH -> coniferol + NADP+ [Valerio 2003]
Cofactors in Eucalyptus camaldulensis: NADPH (beta-form) [Valerio 2003]
Variants in Eucalyptus camaldulensis: construction of transgenic antisense plants via infection with Agrobacterium tumefaciens, expressing the gene under control of the CaMV35S promotor, and showing down-regulation of the CAD gene up to 83% reduced expression, but no significant changes in lignin profile, quantiy and composition, in the transgenic trees [Valerio 2003]
pH optimum in Eucalyptus camaldulensis: 8.8 (assay at) [Valerio 2003]
Names used in Eucalyptus camaldulensis: CAD [Valerio 2003]; cinnamyl alcohol dehydrogenase [Valerio 2003]

Protein in Acacia auriculiformis: A3 and A6 [Nur Fariza 2008]
Substrates and products in Acacia auriculiformis: 32 single nucleotide polymorphisms in the coding region of CAD, whereby 12 are nonsynonymous mutations and 20 are synonymous mutations. 11 and three synonymous mutations are detected in Acacia auriculiformis A3 x Acacia mangium M22 and Acacia auriculiformis A6 x Acacia mangium M20 parental combination, respectively. The synonymous mutations detected are 20 in both genes. The high occurences of single nucleotide polymorphisms are possible because the plant has to adopt physiologically to a variety of unpredictable environmental conditions [Nur Fariza 2008]
Source tissue in Acacia auriculiformis: bark (of 32 single nucleotide polymorphisms in the coding region of CAD, 28 single nucleotide polymorphisms are detected in Acacia auriculiformis A3 x Acacia mangium M22 parental combination and 22 single nucleotide polymorphisms are detected in Acacia auriculiformis A6 x Acacia mangium M20 parental combination) [Nur Fariza 2008]
Cloning in Acacia auriculiformis: 1.3 kb cDNA fragment cloned into pGEM-T Easy vector and transformed into competent cell of DH5alpha from Escherichia coli [Nur Fariza 2008]
Application in Acacia auriculiformis: agriculture (putative single nucleotide polymorphisms can be developed as single nucleotide polymorphisms markers for quantitative trait loci detection in Acacia hybrid mapping populations after validation using segregation analysis. Selecting favourable alleles from progenies which produce desirable lignin profiles will be advantageous in tree breeding programmes for plantation establishment) [Nur Fariza 2008]
Names used in Acacia auriculiformis: CAD [Nur Fariza 2008]; cinnamyl alcohol dehydrogenase [Nur Fariza 2008]

Protein in Acacia mangium: M20 and M22 [Nur Fariza 2008]
Substrates and products in Acacia mangium: 32 single nucleotide polymorphisms in the coding region of CAD, whereby 12 are nonsynonymous mutations and 20 are synonymous mutations. 11 and three synonymous mutations are detected in Acacia auriculiformis A3 x Acacia mangium M22 and Acacia auriculiformis A6 x Acacia mangium M20 parental combination, respectively. The synonymous mutations detected are 20 in both genes. The high occurences of single nucleotide polymorphisms are possible because the plant has to adopt physiologically to a variety of unpredictable environmental conditions [Nur Fariza 2008]
Source tissue in Acacia mangium: bark (of 32 single nucleotide polymorphisms in the coding region of CAD, 28 single nucleotide polymorphisms are detected in Acacia auriculiformis A3 x Acacia mangium M22 parental combination and 22 single nucleotide polymorphisms are detected in Acacia auriculiformis A6 x Acacia mangium M20 parental combination) [Nur Fariza 2008]
Cloning in Acacia mangium: 1.3 kb cDNA fragment cloned into pGEM-T Easy vector and transformed into competent cell of DH5alpha from Escherichia coli [Nur Fariza 2008]
Application in Acacia mangium: agriculture (putative single nucleotide polymorphisms can be developed as single nucleotide polymorphisms markers for quantitative trait loci detection in Acacia hybrid mapping populations after validation using segregation analysis. Selecting favourable alleles from progenies which produce desirable lignin profiles will be advantageous in tree breeding programmes for plantation establishment) [Nur Fariza 2008]
Names used in Acacia mangium: CAD [Nur Fariza 2008]; cinnamyl alcohol dehydrogenase [Nur Fariza 2008]

Protein in Solanum lycopersicum: studied in [Saidi 2009]
Substrates and products in Solanum lycopersicum: coniferyl alcohol + NADP+ -> coniferyl aldehyde + NADPH + H+ [Saidi 2009]
Cofactors in Solanum lycopersicum: NADP+ [Saidi 2009]
Activators (+) in Solanum lycopersicum: mechanical stress application induces a strong increase of CAD activity in rubbed internode with an approximately 2fold increase when compared to control tomato internodes. Increased activity of CAD is associated with a higher lignin content in the rubbed internode [Saidi 2009]
Source tissue in Solanum lycopersicum: stem (internode) [Saidi 2009]
Names used in Solanum lycopersicum: CAD [Saidi 2009]; cinnamyl alcohol dehydrogenase [Saidi 2009]

Protein in Ipomoea batatas: studied in [Kim 2010]
Cofactors in Ipomoea batatas: NADPH [Kim 2010]
Metals and ions in Ipomoea batatas: Zn2+ (sequence contains two zinc-binding domains) [Kim 2010]
Expression in Ipomoea batatas: up-regulated (gene transcripts are highly induced by cold, wounding, and reactive oxygen species. Promoter activity is strongly induced in response to the biotic and abiotic stresses, with the strongest inducer being wounding, and is also induced by salicylic acid and jasmonic acid as well as by abscisic acid and 6-benzylaminopurine) [Kim 2010]
Source tissue in Ipomoea batatas: promoter expression is barely detecable in cotyledons. Weak expression is observed in lignified tissues of vascular system of mature leaves and stems [Kim 2010]; root (promoter expression is strong in the roots. Promoter activity increases with increasing root age, and strong promoter expression is observed in the lateral root emergence sites and in root tips) [Kim 2010]
pI in Ipomoea batatas: 6.3 (calculated) [Kim 2010]

Protein in Platycladus orientalis / Robinia pseudoacacia: studied in [Kutsuki 1982, Kutsuki 1981]
Natural substrates and products in Platycladus orientalis / Robinia pseudoacacia: one of the regulating enzymes which controls the formation of guaiacyl and syringyl lignins [Kutsuki 1982]
Substrates and products in Platycladus orientalis / Robinia pseudoacacia: coniferyl alcohol + NADP+ <=> coniferyl aldehyde + NADPH + H+ [Kutsuki 1982]; sinapyl alcohol + NADP+ <=> sinapaldehyde + NADPH [Kutsuki 1982]
Cofactors in Platycladus orientalis / Robinia pseudoacacia: NADPH [Kutsuki 1982]
Source tissue in Platycladus orientalis / Robinia pseudoacacia: xylem [Kutsuki 1981]

Protein in Cryptomeria japonica / Erythrina crista-galli / Prunus yedoensis: studied in [Kutsuki 1982]
Natural substrates and products in Cryptomeria japonica / Erythrina crista-galli / Prunus yedoensis: one of the regulating enzymes which controls the formation of guaiacyl and syringyl lignins [Kutsuki 1982]
Substrates and products in Cryptomeria japonica / Erythrina crista-galli / Prunus yedoensis: coniferyl alcohol + NADP+ <=> coniferyl aldehyde + NADPH + H+ [Kutsuki 1982]; sinapyl alcohol + NADP+ <=> sinapaldehyde + NADPH [Kutsuki 1982]
Cofactors in Cryptomeria japonica / Erythrina crista-galli / Prunus yedoensis: NADPH [Kutsuki 1982]

Protein in Eucalyptus sp.: studied in [McKie 1993]
Substrates and products in Eucalyptus sp.: coniferyl alcohol + NADP+ -> coniferyl aldehyde + NADPH + H+ [McKie 1993]
Metals and ions in Eucalyptus sp.: Zn2+ (sequence contains zinc-binding features) [McKie 1993]
Inhibitors (-) in Eucalyptus sp.: flavones (IC50: 0.07-0.055 mM) [McKie 1993]
IC50 in Eucalyptus sp.: 0.07-0.055 mM for flavones (IC50: 0.07-0.055 mM) [McKie 1993]

Protein in Linum usitatissimum Nike: CAD (Q1HGA8) [Preisner 2014]
Natural substrates and products in Linum usitatissimum Nike: cinnamyl alcohol + NADP+ <=> cinnamaldehyde + NADPH + H+ [Preisner 2014]; coniferyl alcohol + NADP+ <=> coniferyl aldehyde + NADPH + H+ [Preisner 2014]; p-coumaryl alcohol + NADP+ <=> p-coumaryl aldehyde + NADPH + H+ [Preisner 2014]; sinapyl alcohol + NADP+ <=> sinapyl aldehyde + NADPH + H+ [Preisner 2014]

Protein in Zinnia elegans: cv. Canary Bird [Nakashima 1997]
Source tissue in Zinnia elegans: trachea (differentiating element) [Nakashima 1997]
Molecular weight in Zinnia elegans: 39000 Da (Western blotting analysis) [Nakashima 1997]; 40000 Da (Western blotting analysis) [Nakashima 1997]

Protein in Matricaria chamomilla: studied in [Kovacik 2009]
Inhibitors (-) in Matricaria chamomilla: Ni (CAD activity is not affected by concentrations up to 0.12 mM, phenolic metabolism is not substantially affected by Ni excess) [Kovacik 2009]
Names used in Matricaria chamomilla: CAD [Kovacik 2009]; cinnamyl alcohol dehydrogenase [Kovacik 2009]

Protein in Saccharum sp.: studied in [Santiago 2012]
Expression in Saccharum sp.: up-regulated (inoculation of sugarcane stems with Sporisorium scitamineum elicits lignification and produces significant increases of coniferyl alcohol dehydrogenase and sinapyl alcohol dehydrogenase) [Santiago 2012]
Application in Saccharum sp.: agriculture (cultivar My5514 is resistant to Sporisorium scitamineum, whereas B42231 is susceptible to the pathogen. Inoculation of sugarcane stems elicits lignification and produces significant increases of coniferyl alcohol dehydrogenase and sinapyl alcohol dehydrogenase. Production of lignin increases about 29% in the resistant cultivar and only 13% in the susceptible cultivar after inoculation) [Santiago 2012]; agriculture (cultivar My5514 is resistant to Sporisorium scitamineum, whereas B42231 is susceptible to the pathogen. Inoculation of sugarcane stems elicits lignification and produces significant increases of coniferyl alcohol dehydrogenase and sinapyl alcohol dehydrogenase. Production of lignin increases about 29% in the resistant cultivar and only 13% in the susceptible cultivar after inoculation. The resistance of My5514 to Sporisorium scitamineum is likely derived, at least in part, to a marked increase of lignin concentration by the activation of coniferyl alcohol dehydrogenase and sinapyl alcohol dehydrogenase) [Santiago 2012]

Protein in Vigna mungo: neoformed calli induced by Agrobacterium rhizogenes on Phaseolus mungo hypocotyl [Grima-Pettenati 1989]
Natural substrates and products in Vigna mungo: enzyme of lignification [Grima-Pettenati 1989]
Source tissue in Vigna mungo: neoformed calli induced by Agrobacterium rhizogenes on Phaseolus hypocotyl [Grima-Pettenati 1989]

Protein in Hevea brasiliensis: studied in [Kush 1990]
Source tissue in Hevea brasiliensis: laticifer [Kush 1990]; leaf low activity [Kush 1990]

Protein in Hordeum vulgare: studied in [Prats 2007]
Inhibitors (-) in Hordeum vulgare: [[(2-hydroxyphenyl) amino]sulphinyl] acetic acid, 1.1 dimethyl ester (inhibition of cinnamyl alcohol dehydrogenase activity. Treatment of leaves results in reduced penetration resistance against Puccinia hordei infection) [Prats 2007]
Application in Hordeum vulgare: agriculture (treament of leaves with cinnamyl alcohol dehydrogenase inhibitor [[(2-hydroxyphenyl) amino]sulphinyl] acetic acid, 1.1 dimethyl ester results in reduced penetration resistance against Puccinia hordei infection) [Prats 2007]

Protein in Abies nobilis / Acer campestre / Acer saccharinum / Athyrium filix-femina / Atrichum undulatum / Avena sativa / Betula pendula / Cichorium endivia / Cormus domestica / Corylus sp. / Daucus carota / Equisetum arvense / Equisetum palustre / Helianthus annuus / Heracleum mantegazzianum / Hordeum sp. / Ilex aquifolium / Larix kaempferi / Ligustrum vulgare / Morinda citrifolia / Nephrolepis exaltata / Pinus peuce / Pinus strobus / Pisum sativum / Platanus x hispanica / Populus nigra / Populus tremula / Prunus serotina / Pseudotsuga menziesii / Pteris cretica / Pteris wimsetti / Quercus robur / Quercus rubra / Salix alba / Salvinia natans / Sambucus racemosa / Secale cereale / Selaginella kraussiana / Selaginella martensii / Sorbus aucuparia / Sphagnum sp. / Syringa vulgaris / Taxus baccata / Thuja plicata / Woodwardia radicans: studied in [Mansell 1974]
Specific activity in Abies nobilis / Acer campestre / Acer saccharinum / Athyrium filix-femina / Atrichum undulatum / Avena sativa / Betula pendula / Cichorium endivia / Cormus domestica / Corylus sp. / Daucus carota / Equisetum arvense / Equisetum palustre / Helianthus annuus / Heracleum mantegazzianum / Hordeum sp. / Ilex aquifolium / Larix kaempferi / Ligustrum vulgare / Morinda citrifolia / Nephrolepis exaltata / Pinus peuce / Pinus strobus / Pisum sativum / Platanus x hispanica / Populus nigra / Populus tremula / Prunus serotina / Pseudotsuga menziesii / Pteris cretica / Pteris wimsetti / Quercus robur / Quercus rubra / Salix alba / Salvinia natans / Sambucus racemosa / Secale cereale / Selaginella kraussiana / Selaginella martensii / Sorbus aucuparia / Sphagnum sp. / Syringa vulgaris / Taxus baccata / Thuja plicata / Woodwardia radicans: overview [Mansell 1974]

Protein in Phyllostachys praecox: studied in [Luo 2008]
Application in Phyllostachys praecox: nutrition (Increased bamboo shoot firmness during cold storage is positively correlated with higher lignin and cellulose accumulation, and this accumulation of lignin in flesh tissue is also positively correlated with the activities of phenylalanine ammonia lyase, cinnamyl alcohol dehydrogenase and peroxidase. Ethylene treatment is associated with higher disease incidence, chilling injury index, electrical conductivity, respiration and ethylene production, enhanced lignin and cellulose accumulation and accelerates the activities of phenylalanine ammonia lyase, cinnamyl alcohol dehydrogenase and peroxidase. In contrast, 1-methylcyclopropene treatment is associated with lower respiration, ethylene production, chilling injury index and electrical conductivity, reduced lignin and cellulose accumulation and retards the activities of phenylalanine ammonia lyase, cinnamyl alcohol dehydrogenase and peroxidase. 1-Methylcyclopropene may be used commercially to control disorders in bamboo shoot during cold storage) [Luo 2008]

Protein in Ipomoea batatas cv. Yulmi: studied in [Kim 2010]

Protein in Saccharum sp. B42231 / Saccharum sp. My 5514: studied in [Santiago 2012]

References:
[Grima-Pettenati 1989] Grima-Pettenati, J.; Chriqui, D.; Sarni-Manchado, P.; Prinsen, E. Stimulation of lignification in neoformed calli induced by Agrobacterium rhizogenes on bean hypocotyls (1989), Plant Sci., 61, 179-188.
[Kush 1990] Kush, A.; Goyvaerts, E.; Chye, M.L.; Chua, N.H. Laticifer-specific gene expression in Hevea brasiliensis (rubber tree) (1990), Proc. Natl. Acad. Sci. USA, 87, 1787-1790.
[Kutsuki 1982] Kutsuki, H.; Shimada, M.; Higuchi, T. Regulatory role of cinnamyl alcohol dehydrogenase in the formation of guaiacyl and syringyl lignins (1982), Phytochemistry, 21, 19-23.
[Kutsuki 1981] Kutsuki, H.; Higuchi, T. Activities of some enzymes of lignin formation in reaction wood of Thuja orientalis, Metasequoia glyptostroboides and Robinia pseudoacacia (1981), Planta, 152, 365-368.
[Mansell 1974] Mansell, R.L.; Gross, G.G.; Stöckigt, J.; Franke, H.; Zenk, M.H. Purification and properties of cinnamyl alcohol dehydrogenase from higher plants involved in lignin biosynthesis (1974), Phytochemistry, 13, 2427-2435.
[McKie 1993] McKie, J.H.; Jaouhari, R.; Douglas, K.T.; Goffner, D.; Feuillet, C.; Grima-Pettenati, J.; Boudet, A.M.; Baltas, M.; Gorrichon, L. A molecular model for cinnamyl alcohol dehydrogenase, a plant aromatic alcohol dehydrogenase involved in lignification (1993), Biochim. Biophys. Acta, 1202, 61-69.
[Nakashima 1997] Nakashima, J.; Awano, T.; Takabe, K.; Fujita, M.; Saiki, H. Immunocytochemical localization of phenylalanine ammonia-lyase and cinnamyl alcohol dehydrogenase in differentiating tracheary elements derived from Zinnia mesophyll cells (1997), Plant Cell Physiol., 38, 113-123.
[Valerio 2003] Valerio, L.; Carter, D.; Rodrigues, J.C.; Tournier, V.; Gominho, J.; Marque, C.; Boudet, A.M.; Maunders, M.; Pereira, H.; Teulieres, C. Down regulation of cinnamyl alcohol dehydrogenase, a lignification enzyme, in Eucalyptus camaldulensis (2003), Mol. Breed., 12, 157-167.
[Ruelland 2003] Ruelland, E.; Campalans, A.; Selman-Housein, G.; Puigdomenech, P.; Rigau, J. Cellular and subcellular localization of the lignin biosynthetic enzymes caffeic acid-O-methyltransferase, cinnamyl alcohol dehydrogenase and cinnamoyl-coenzyme A reductase in two monocots, sugarcane and maize (2003), Physiol. Plant., 117, 93-99.
[Luo 2008] Luo, Z.; Xu, X.; Yan, B. Use of 1-methylcyclopropene for alleviating chilling injury and lignification of bamboo shoot (Phyllostachys praecox f. prevernalis) during cold storage (2008), J. Sci. Food Agric., 88, 151-157.
[Prats 2007] Prats, E.; Martinez, F.; Rojas-Molina, M.M.; Rubiales, D. Differential effects of phenylalanine ammonia lyase, cinnamyl alcohol dehydrogenase, and energetic metabolism inhibition on resistance of appropriate host and nonhost cereal-rust interactions (2007), Phytopathology, 97, 1578-1583.
[Vidal 2009] Vidal, R.; Lopez-Maury, L.; Guerrero, M.G.; Florencio, F.J. Characterization of an alcohol dehydrogenase from the cyanobacterium Synechocystis sp. strain PCC 6803 that responds to environmental stress conditions via the Hik34-Rre1 two-component system (2009), J. Bacteriol., 191, 4383-4391.
[Nur Fariza 2008] Nur Fariza, M.; Pang, S.; Choong, C.; Wickneswari, R. Extensive DNA sequence variations in two lignin genes, Cinnamate 4-hydroxylase and Cinnamyl Alcohol Dehydrogenase from Acacia mangium and Acacia auriculiformis (2008), J. Biol. Sci., 8, 687-690.
[Bhuiyan 2009] Bhuiyan, N.H.; Selvaraj, G.; Wei, Y.; King, J. Gene expression profiling and silencing reveal that monolignol biosynthesis plays a critical role in penetration defence in wheat against powdery mildew invasion (2009), J. Exp. Bot., 60, 509-521.
[Kovacik 2009] Kovacik, J.; Klejdus, B.; Backor, M. Phenolic metabolism of Matricaria chamomilla plants exposed to nickel (2009), J. Plant Physiol., 166, 1460-1464.
[Bedon 2009] Bedon, F.; Levasseur, C.; Grima-Pettenati, J.; Seguin, A.; MacKay, J. Sequence analysis and functional characterization of the promoter of the Picea glauca cinnamyl alcohol dehydrogenase gene in transgenic white spruce plants (2009), Plant Cell Rep., 28, 787-800.
[Saidi 2009] Saidi, I.; Ammar, S.; Demont-Caulet, N.; Thevenin, J.; Lapierre, C.; Bouzid, S.; Jouanin, L. Thigmomorphogenesis in Solanum lycopersicum: Morphological and biochemical responses in stem after mechanical stimulation (2009), Plant Sci., 177, 1-6.
[Kim 2010] Kim, Y.H.; Bae, J.M.; Huh, G.H. Transcriptional regulation of the cinnamyl alcohol dehydrogenase gene from sweetpotato in response to plant developmental stage and environmental stress (2010), Plant Cell Rep., 29, 779-791.
[Santiago 2012] Santiago, R.; Alarcon, B.; de Armas, R.; Vicente, C.; Legaz, M.E. Changes in cinnamyl alcohol dehydrogenase activities from sugarcane cultivars inoculated with Sporisorium scitamineum sporidia (2012), Physiol. Plant., 145, 245-259.
[Preisner 2014] Preisner, M.; Kulma, A.; Zebrowski, J.; Dyminska, L.; Hanuza, J.; Arendt, M.; Starzycki, M.; Szopa, J. Manipulating cinnamyl alcohol dehydrogenase (CAD) expression in flax affects fibre composition and properties (2014), BMC Plant Biol., 14, 50.
[Kasirajan 2019] Kasirajan, L.; Valiyaparambth, R.; Kubandiran, A.; Velu, J. Isolation, cloning and expression analysis of cinnamyl alcohol dehydrogenase (CAD) involved in phenylpropanoid pathway of Erianthus arundinaceus, a wild relative of sugarcane (2019), 3 Biotech, 10, 11 .
[Wenmin 2018] Wenmin, Q.; Xixi, S.; Xiaojiao, H.; Mingying, L.; Guirong, Q.; Renying, Z. Overexpression of Sedum alfredii cinnamyl alcohol dehydrogenase increases the tolerance and accumulation of cadmium in Arabidopsis (2018), Environ. Exp. Bot., 155, 566-577 .